ERK cascade ( VEGF signaling pathway )

Organism: Homo sapiens
Source: INOH (Pathway Commons 12) MI0018406

Steps in order:

(1) Phosphorylation
Inputs: MEK1/2(MKK1/2)
Outputs: MEK1/2(MKK1/2)_p {phosphorylated}
Location: cytosol
Catalysed by: Raf-1_act
Where:
  MEK1/2(MKK1/2): family of Homo sapiens MAP2K2, MAP2K1; Caenorhabditis elegans mek-2; Drosophila melanogaster Dsor1
  MEK1/2(MKK1/2)_p: family of Homo sapiens MAP2K2, MAP2K1; Caenorhabditis elegans mek-2; Drosophila melanogaster Dsor1
  Raf-1_act: any of RAF1
Evidence (PubMed): 9922370, 14641020, 13678960
Next: step 2

(2) Phosphorylation
Inputs: ERK1/2
Outputs: ERK1/2_p {phosphorylated}
Location: cytosol
Catalysed by: MEK1/2(MKK1/2)_p {phosphorylated}
Where:
  ERK1/2: family of Homo sapiens MAPK3, MAPK1; Caenorhabditis elegans mpk-1; Drosophila melanogaster rl
  ERK1/2_p: family of Homo sapiens MAPK3, MAPK1; Caenorhabditis elegans mpk-1; Drosophila melanogaster rl
Evidence (PubMed): 9922370, 14641020, 13678960
Next: step 3

(3) Translocation
Inputs: ERK1/2_p {phosphorylated} [cytosol]
Outputs: ERK1/2_p {phosphorylated} [nucleus]
Next: step 4

(4) Phosphorylation
Inputs: ELK-1
Outputs: ELK-1_p {phosphorylated}
Location: nucleus
Catalysed by: ERK1/2_p {phosphorylated}
Where:
  ELK-1: any of ELK1
  ELK-1_p: any of ELK1
Evidence (PubMed): 9922370, 14641020, 13678960

Members (6): ELK1, MAP2K1, MAP2K2, MAPK1, MAPK3, RAF1
Caenorhabditis elegans genes: mek-2, mpk-1
Drosophila melanogaster genes: Dsor1, rl